Possible Homo sapiens genes, matched automatically to the figure's text: GRIA2, PRKACB, GRINA, KRAS, CREBBP, PRKCB

Caption: DIANA miRPath analysis of target genes for miRNAs upregulated in AD blood. The set of 13 miRNAs upregulated in AD, except for hsa-miR-6513–3p whose information is absent in DIANA-microT, was imported into DIANA miRPath. It identified the second-rank significant KEGG pathway potentially downregulated in AD, termed long-term potentiation (hsa04720), relevant to target gene network for imported miRNAs. The genes targeted by more than one miRNA are colored by orange, while the genes targeted by a single miRNA are colored by yellow.
Paper: MicroRNA-Seq Data Analysis Pipeline to Identify Blood Biomarkers for Alzheimer’s Disease from Public Data. Jun-ichi Satoh, et al. Biomark Insights. 2015;10:21-31. PMC4401249, F4
Pathway figure: DIANA miRPath analysis of target genes for miRNAs upregulated in AD blood
